Quercetin
Danio rerio, Comparative Toxicogenomics Database, MeSH D011794

Quercetin results in increased expression of mRNA:
- mstna, myod1 (PMID 28450151)

Quercetin results in decreased expression of mRNA:
- cat (PMID 28450151)

Interactions in context:
- Quercetin inhibits the reaction [Thioacetamide results in decreased activity of ACHE protein] (PMID 34227734)
- Quercetin inhibits the reaction [Thioacetamide results in decreased activity of CAT protein] (PMID 34227734)
- Quercetin inhibits the reaction [Thioacetamide results in decreased expression of CXCL8A mRNA] (PMID 34227734)
- Quercetin inhibits the reaction [Thioacetamide results in increased expression of DKK1B mRNA] (PMID 34227734)
- Quercetin inhibits the reaction [Thioacetamide results in increased expression of DKK2 mRNA] (PMID 34227734)
- Quercetin inhibits the reaction [Thioacetamide results in decreased activity of G6PD protein] (PMID 34227734)
- Quercetin inhibits the reaction [Thioacetamide results in increased expression of IFNG1 mRNA] (PMID 34227734)
- Quercetin inhibits the reaction [Thioacetamide results in decreased expression of IL1B mRNA] (PMID 34227734)
- Quercetin inhibits the reaction [Thioacetamide results in decreased expression of LEF1 mRNA] (PMID 34227734)
- Quercetin inhibits the reaction [Thioacetamide results in increased expression of TGFB1A mRNA] (PMID 34227734)
- Quercetin inhibits the reaction [Thioacetamide results in decreased expression of TNFA mRNA] (PMID 34227734)
- Quercetin inhibits the reaction [Thioacetamide results in increased expression of TP53 protein] (PMID 34227734)
- Quercetin inhibits the reaction [Thioacetamide results in decreased expression of WNT2BB mRNA] (PMID 34227734)

Effects on cell and tissue processes:
- Quercetin results in decreased aerobic respiration, in Embryo, Nonmammalian, Mitochondria (PMID 28450151)
- Quercetin inhibits the reaction [Cisplatin results in increased apoptotic body], in Embryo, Nonmammalian (PMID 25591968)
- Quercetin inhibits the reaction [Thioacetamide results in decreased cell population proliferation], in Liver (PMID 34227734)
- Quercetin results in increased chemosensory behavior (PMID 29499247)
- Quercetin inhibits the reaction [[Thioacetamide affects cholesterol metabolic process] which results in increased abundance of Cholesterol], in Body Regions (PMID 34227734)
- Quercetin inhibits the reaction [Thioacetamide results in decreased larval development], in Body Regions (PMID 34227734)
- Quercetin inhibits the reaction [Thioacetamide results in decreased larval development], in Yolk Sac (PMID 34227734)
- Quercetin inhibits the reaction [Thioacetamide results in decreased larval development], in Liver (PMID 34227734)
- Quercetin inhibits the reaction [Thioacetamide results in decreased larval development], in Pancreas (PMID 34227734)
- Quercetin inhibits the reaction [[Thioacetamide affects lipid catabolic process] which results in increased abundance of Malondialdehyde], in Body Regions (PMID 34227734)
- Quercetin inhibits the reaction [Thioacetamide results in decreased liver development], in Liver (PMID 34227734)
- Quercetin inhibits the reaction [Thioacetamide results in decreased locomotion involved in locomotory behavior], in Body Regions (PMID 34227734)
- [Quercetin inhibits the reaction [Ethanol co-treated with Benzo(a)pyrene]] which results in increased membrane lipid catabolic process, in Embryo, Nonmammalian (PMID 35412187)
- Quercetin inhibits the reaction [Cisplatin results in decreased neuromast hair cell development], in Embryo, Nonmammalian (PMID 25591968)
- Quercetin inhibits the reaction [Cisplatin affects neuromast hair cell morphogenesis], in Embryo, Nonmammalian (PMID 25591968)
- Quercetin inhibits the reaction [[Thioacetamide affects nitric oxide metabolic process] which results in increased abundance of Nitric Oxide], in Body Regions (PMID 34227734)
- Quercetin inhibits the reaction [Thioacetamide results in decreased pancreas development], in Pancreas (PMID 34227734)
- Quercetin results in increased positive regulation of locomotion involved in locomotory behavior (PMID 29499247)
- Quercetin results in decreased positive regulation of mitochondrial ATP synthesis coupled electron transport, in Embryo, Nonmammalian, Mitochondria (PMID 28450151)
- Quercetin inhibits the reaction [[Thioacetamide affects reactive oxygen species metabolic process] which results in increased abundance of Reactive Oxygen Species], in Body Regions (PMID 34227734)
- Quercetin inhibits the reaction [Thioacetamide affects regulation of heart rate], in Body Regions (PMID 34227734)
- Quercetin inhibits the reaction [Thioacetamide results in decreased superoxide dismutase activity], in Body Regions (PMID 34227734)
- Quercetin results in decreased swimming behavior (PMID 28450151)
- Quercetin inhibits the reaction [[Thioacetamide affects triglyceride metabolic process] which results in decreased abundance of Triglycerides], in Body Regions (PMID 34227734)
